Organism: Homo sapiens

Complexes listed under this subunit:
L-lactate dehydrogenase C complex: [this subunit] x2 [ComplexPortal, PDB; PMID 33505966, 33565176, 14755292, 31146503; PDB:7epm]

Subunit: LDHC